Regulated entity: ALKBH8-TRM112 methyltransferase complex
Type: complex
Organism: Homo sapiens
Identifier: SIGNOR-C660
Members: ALKBH8, TRMT112

Curated causal relations that act on it:
1. ALKBH8 (tRNA (carboxymethyluridine(34)-5-O)-methyltransferase ALKBH8) is a component of ALKBH8-TRM112 methyltransferase complex (complex).
  Evidence (PMID 34948388; Homo sapiens): Methylation is an essential epigenetic modification mainly catalysed by S-Adenosyl methionine-dependent methyltransferases (MTases). Several MTases require a cofactor for their metabolic stability and enzymatic activity. TRMT112 is a small evolutionary conserved protein that acts as a co-factor and activator for different MTases involved in rRNA, tRNA and protein methylation. Using a SILAC screen, we pulled down seven methyltransferases-N6AMT1, WBSCR22, METTL5, ALKBH8, THUMPD2, THUMPD3 and TRMT11-as interaction partners of TRMT112. We showed that TRMT112 stabilises all seven MTases in cells.
2. TRMT112 (Multifunctional methyltransferase subunit TRM112-like protein) is a component of ALKBH8-TRM112 methyltransferase complex (complex).
  Evidence (PMID 34948388; Homo sapiens): Methylation is an essential epigenetic modification mainly catalysed by S-Adenosyl methionine-dependent methyltransferases (MTases). Several MTases require a cofactor for their metabolic stability and enzymatic activity. TRMT112 is a small evolutionary conserved protein that acts as a co-factor and activator for different MTases involved in rRNA, tRNA and protein methylation. Using a SILAC screen, we pulled down seven methyltransferases-N6AMT1, WBSCR22, METTL5, ALKBH8, THUMPD2, THUMPD3 and TRMT11-as interaction partners of TRMT112. We showed that TRMT112 stabilises all seven MTases in cells.